Otofacial neurodevelopmental syndrome
KEGG disease H02812
Category: Congenital malformation

Otofacial neurodevelopmental syndrome (OFNS) is a novel syndromic neurodevelopmental disorder characterized by global developmental delay, facial asymmetry and malformations of the outer ear. It has been reported that mutations in ZSCAN10 cause this disease. ZSCAN10 encodes a transcription factor and is regarded as an important member of the pluripotency-associated transcription factor network.

## Genes
- ZSCAN10 (zinc finger and SCAN domain containing 10)

## Classification
- Human diseases in ICD-11 classification > 20 Developmental anomalies > LD90  Conditions with disorders of intellectual development as a relevant clinical feature

## Cross-references
- ICD-11: LD90.Y
- OMIM: 620910

## References
- Laugwitz L et al. ZSCAN10 deficiency causes a neurodevelopmental disorder with characteristic oto-facial malformations. Brain 147:2471-2482 (2024) doi:10.1093/brain/awae058
- Yamane M et al. Zscan10 is dispensable for maintenance of pluripotency in mouse embryonic stem cells. Biochem Biophys Res Commun 468:826-31 (2015) doi:10.1016/j.bbrc.2015.11.039
